phenylphosphonic acid
organism not stated, Comparative Toxicogenomics Database, MeSH C023604

Interactions in context:
- phenylphosphonic acid inhibits the reaction [Adenosine Triphosphate promotes the reaction [SLN protein affects the transport of Phosphates]] (PMID 19917222)
